Type: synthetic organic

Targets:
cyclin dependent kinase 4 [CDK4] (inhibitor, inhibition; pIC50 9.3; human)
cyclin dependent kinase 6 [CDK6] (inhibitor, inhibition; pIC50 8.0; human)

Ligand: cimpuciclib